Curated chemical-gene interactions, Comparative Toxicogenomics Database
Organism: Homo sapiens

The compound results in decreased expression of mRNA:
- CCL2, ID2, ID3, ITGB5, KLF9, TBX3 (PMID 23397585)
- MUC5AC (PMID 17512462)

The compound results in decreased activity of protein:
- CAT (PMID 12427601)
- CYP2E1 (PMID 12464242)
- TPO (PMID 31629072)

The compound results in increased activity of protein:
- CASP3 (PMID 20417273)

The compound binds to protein:
- CAT (PMID 10382262)

The compound results in increased expression of mRNA:
- GULP1 (PMID 23397585)

Interactions in context:
- ABCB6 inhibits the reaction [[the compound results in decreased activity of CAT protein] which results in increased susceptibility to sodium arsenite] (PMID 21266531)
- the compound inhibits the reaction [ABCB6 protein results in increased activity of CAT protein] (PMID 21266531)
- the compound inhibits the reaction [Cadmium results in increased degradation of CASP3 protein] (PMID 12538343)
- [the compound results in decreased activity of CAT protein] which results in increased abundance of Hydrogen Peroxide (PMID 31162603)
- [the compound results in decreased activity of CAT protein] which results in increased expression of VEGFA mRNA (PMID 18930813)
- [the compound results in decreased activity of CAT protein] which results in increased susceptibility to Hydrogen Peroxide (PMID 9569045)
- [the compound results in decreased activity of CAT protein] which results in increased susceptibility to sodium arsenite (PMID 21266531)
- [the compound results in increased abundance of Hydrogen Peroxide] which results in decreased expression of EPO protein (PMID 7980410)
- the compound inhibits the reaction [dihydrocapsaicin results in increased expression of MAP1LC3A protein] (PMID 18818525)
- [the compound co-treated with SOD2 protein] results in increased expression of MMP1 mRNA (PMID 10464329)
- Deferoxamine inhibits the reaction [[the compound co-treated with SOD2 protein] results in increased expression of MMP1 mRNA] (PMID 10464329)
- the compound inhibits the reaction [Fluvastatin results in decreased expression of MMP2 mRNA] (PMID 24964743)
- the compound inhibits the reaction [Fluvastatin results in decreased expression of MMP9 mRNA] (PMID 24964743)
- the compound inhibits the reaction [Fluvastatin results in decreased expression of TFRC protein] (PMID 24964743)

Effects on cell and tissue processes:
- [the compound co-treated with Arsenic Trioxide] results in increased apoptotic process, in U937 Cells (PMID 10477740)
- [the compound co-treated with Arsenic Trioxide] results in increased apoptotic process, in HL-60 Cells (PMID 10477740)
- the compound inhibits the reaction [CAT inhibits the reaction [Dactinomycin results in increased apoptotic process]], in Blood Cells, HL-60 Cells (PMID 10353256)
- the compound promotes the reaction [Arsenic Trioxide results in increased apoptotic process], in Bone Marrow, Cell Line, Tumor (PMID 10477740)
- the compound promotes the reaction [Butylated Hydroxytoluene results in increased apoptotic process], in U937 Cells (PMID 10490238)
- [the compound results in decreased activity of CAT protein] which results in decreased autophagy, in Lung, Cell Line (PMID 20417273)
- [the compound results in increased susceptibility to [Ascorbic Acid co-treated with Vitamin K 3]] which results in decreased cell growth, in MCF-7 Cells (PMID 29467594)
- [the compound results in increased susceptibility to Hydrogen Peroxide] which results in decreased cell growth, in MCF-7 Cells (PMID 29467594)
- the compound results in increased DNA catabolic process, endonucleolytic, in U937 Cells (PMID 28703385)
- [the compound co-treated with Buthionine Sulfoximine co-treated with Carmustine co-treated with Hydrogen Peroxide] results in decreased glutathione biosynthetic process, in Hep G2 Cells (PMID 19723100)
- [the compound co-treated with Buthionine Sulfoximine co-treated with Carmustine] results in decreased glutathione biosynthetic process, in Hep G2 Cells (PMID 19723100)
- the compound results in increased glutathione biosynthetic process, in Hep G2 Cells (PMID 19723100)
- [Hydrogen Peroxide co-treated with the compound] results in increased glutathione biosynthetic process, in Hep G2 Cells (PMID 19723100)
- [[the compound results in decreased activity of CAT protein] which results in increased abundance of Hydrogen Peroxide] which results in increased positive regulation of protein localization to nucleus, in HeLa Cells (PMID 31162603)
- [[[the compound results in decreased activity of CAT protein] which results in increased abundance of Hydrogen Peroxide] which results in increased positive regulation of protein localization to nucleus] which affects the localization of SOD1 protein, in HeLa Cells (PMID 31162603)
- the compound results in increased positive regulation of reactive oxygen species biosynthetic process, in U937 Cells (PMID 28703385)
- the compound promotes the reaction [Hydrogen Peroxide results in increased reactive oxygen species biosynthetic process], in Hep G2 Cells (PMID 19723100)
- [Buthionine Sulfoximine co-treated with Carmustine co-treated with the compound] promotes the reaction [Hydrogen Peroxide results in increased reactive oxygen species biosynthetic process], in Hep G2 Cells (PMID 19723100)
- Quercetin inhibits the reaction [the compound promotes the reaction [Hydrogen Peroxide results in increased reactive oxygen species biosynthetic process]], in Hep G2 Cells (PMID 19723100)
- Quercetin inhibits the reaction [[Buthionine Sulfoximine co-treated with Carmustine co-treated with the compound] promotes the reaction [Hydrogen Peroxide results in increased reactive oxygen species biosynthetic process]], in Hep G2 Cells (PMID 19723100)
- Rutin inhibits the reaction [the compound promotes the reaction [Hydrogen Peroxide results in increased reactive oxygen species biosynthetic process]], in Hep G2 Cells (PMID 19723100)

Compound: Amitrole (MeSH D000640)
